Chromium Alloys
Homo sapiens, Comparative Toxicogenomics Database, MeSH D002858

Chromium Alloys results in increased expression of protein:
- ANXA2, NDRG1, TPI1 (PMID 20349518)
- IL1B, IL6, MMP2 (PMID 22808498)
- CXCL8, IL1A (PMID 21996445)
- CXCR2 (PMID 16563497)

Chromium Alloys results in decreased expression of mRNA:
- CASP10, FOSL1, PURA (PMID 17376492)
- NOS2 (PMID 25281833)

Chromium Alloys results in increased secretion of protein:
- CXCL8, IL6, TNF (PMID 17618502)
- IL1A (PMID 21514653)

Chromium Alloys results in decreased secretion of protein:
- IFNG, IL2, IL6, TNF (PMID 25612073)

Chromium Alloys results in increased expression of mRNA:
- BAG1, FOS (PMID 25281833)

Chromium Alloys results in decreased expression of protein:
- CXCR1 (PMID 16563497)

Chromium Alloys results in increased cleavage of protein:
- PARP1 (PMID 25281833)

Interactions in context:
- cobaltous chloride promotes the reaction [Chromium Alloys results in increased expression of BAG1 mRNA] (PMID 25281833)
- [Chromium Alloys co-treated with cobaltous chloride] results in increased expression of GADD45A mRNA (PMID 25281833)
- [Chromium Alloys co-treated with cobaltous chloride] results in increased expression of LTA mRNA (PMID 25281833)
- cobaltous chloride inhibits the reaction [Chromium Alloys results in decreased expression of NOS2 mRNA] (PMID 25281833)
- [Chromium Alloys co-treated with cobaltous chloride] results in increased cleavage of PARP1 protein (PMID 25281833)

Effects on cell and tissue processes:
- Chromium Alloys results in increased apoptotic process, in Lymphocytes, Cells, Cultured (PMID 25612073)
- Chromium Alloys results in decreased cell population proliferation, in U937 Cells (PMID 25281833)
- [cobaltous chloride co-treated with Chromium Alloys] results in decreased cell population proliferation, in U937 Cells (PMID 25281833)
- [Chromium Alloys co-treated with cobaltous chloride] results in increased phosphatidylserine exposure on apoptotic cell surface, in U937 Cells (PMID 25281833)
- Chromium Alloys results in increased phosphatidylserine exposure on apoptotic cell surface, in U937 Cells (PMID 25281833)
